Slc36a1 (MGI:MGI:2445299)
GO-CAM causal activity model. Organism: Mus musculus.

Annotated activities:
- Slc36a1 has L-alanine transmembrane transporter activity [direct assay: PMID 11959859]
- Slc36a1 has L-proline transmembrane transporter activity [direct assay: PMID 11959859]
- Slc36a1 has amino acid:proton symporter activity [direct assay: PMID 11959859]
- Slc36a1 has glycine transmembrane transporter activity [direct assay: PMID 11959859]
- Slc36a1 acts causally upstream of or within glycine transport [direct assay: PMID 11959859]
- Slc36a1 acts causally upstream of or within L-alanine transport [direct assay: PMID 11959859]
- Slc36a1 acts causally upstream of or within proline transport [direct assay: PMID 11959859]
- Slc36a1 acts causally upstream of or within proton transmembrane transport [direct assay: PMID 11959859]
- Slc36a1 has not L-tyrosine transmembrane transporter activity [direct assay: PMID 11959859]
Other statements:
- Slc36a1 (located in lysosome) [sequence orthology: PMID 11959859]